cucurbitacin D
Homo sapiens, Comparative Toxicogenomics Database, MeSH C038105

Effects on cell and tissue processes:
- cucurbitacin D affects positive regulation of apoptotic process, in Bone and Bones, Fibroblasts, Cell Line, Tumor (PMID 23194827)
